Pathway: chorismate biosynthesis
Organism: Thermotoga petrophila (strain ATCC BAA-488 / DSM 13995 / JCM 10881 / RKU-1)

Class: Metabolic intermediate biosynthesis

Sub-pathway: chorismate from D-erythrose 4-phosphate and phosphoenolpyruvate
Step 3 of 7: 3-dehydroquinate dehydratase, gene aroQ (Tpet_0571), UniProt A5IK69, EC 4.2.1.10
  3-dehydroquinate = 3-dehydroshikimate + H2O [RHEA:21096]
  Function: Catalyzes a trans-dehydration via an enolate intermediate.
  Evidence for the pathway: by sequence model
Step 4 of 7: Shikimate dehydrogenase, gene aroE (Tpet_0574), UniProt A5IK72, EC 1.1.1.25
  shikimate + NADP(+) = 3-dehydroshikimate + NADPH + H(+) [RHEA:17737]
Step 6 of 7: 3-phosphoshikimate 1-carboxyvinyltransferase, gene aroA (Tpet_0575), UniProt A5IK73, EC 2.5.1.19
  3-phosphoshikimate + phosphoenolpyruvate => 5-O-(1-carboxyvinyl)-3-phosphoshikimate + phosphate [RHEA:21256]
  Location: Cytoplasm
  Function: Catalyzes the transfer of the enolpyruvyl moiety of phosphoenolpyruvate (PEP) to the 5-hydroxyl of shikimate-3-phosphate (S3P) to produce enolpyruvyl shikimate-3-phosphate and inorganic phosphate.
  Evidence for the pathway: by sequence model
